UDP-4-deoxy-4-formamido-beta-L-arabinose biosynthesis in Salmonella gallinarum (strain 287/91 / NCTC 13346)

Class: Nucleotide-sugar biosynthesis

Sub-pathway: UDP-4-deoxy-4-formamido-beta-L-arabinose from UDP-alpha-D-glucuronate
Step 1 of 3: Bifunctional polymyxin resistance protein ArnA, gene arnA (SG2328), UniProt B5RCC4, EC 2.1.2.13, 1.1.1.305
  UDP-alpha-D-glucuronate + NAD(+) = UDP-beta-L-threo-pentopyranos-4-ulose + CO2 + NADH [RHEA:24702]
  UDP-4-amino-4-deoxy-beta-L-arabinose + (6R)-10-formyltetrahydrofolate = UDP-4-deoxy-4-formamido-beta-L-arabinose + (6S)-5,6,7,8-tetrahydrofolate + H(+) [RHEA:24706]
  Function: Bifunctional enzyme that catalyzes the oxidative decarboxylation of UDP-glucuronic acid (UDP-GlcUA) to UDP-4-keto-arabinose (UDP-Ara4O) and the addition of a formyl group to UDP-4-amino-4-deoxy-L-arabinose (UDP-L-Ara4N) to form UDP-L-4-formamido-arabinose (UDP-L-Ara4FN). The modified arabinose is attached to lipid A and is required for resistance to polymyxin and cationic antimicrobial peptides.
  Evidence for the pathway: by sequence model
Step 2 of 3: UDP-4-amino-4-deoxy-L-arabinose--oxoglutarate aminotransferase, gene arnB (SG2326), UniProt B5RCC2, EC 2.6.1.87
  UDP-4-amino-4-deoxy-beta-L-arabinose + 2-oxoglutarate = UDP-beta-L-threo-pentopyranos-4-ulose + L-glutamate [RHEA:24710]
  Cofactors: pyridoxal 5'-phosphate
  Evidence for the pathway: by sequence model
Step 3 of 3: Bifunctional polymyxin resistance protein ArnA, gene arnA (SG2328), UniProt B5RCC4, EC 2.1.2.13, 1.1.1.305
  UDP-alpha-D-glucuronate + NAD(+) = UDP-beta-L-threo-pentopyranos-4-ulose + CO2 + NADH [RHEA:24702]
  UDP-4-amino-4-deoxy-beta-L-arabinose + (6R)-10-formyltetrahydrofolate = UDP-4-deoxy-4-formamido-beta-L-arabinose + (6S)-5,6,7,8-tetrahydrofolate + H(+) [RHEA:24706]
  Function: Bifunctional enzyme that catalyzes the oxidative decarboxylation of UDP-glucuronic acid (UDP-GlcUA) to UDP-4-keto-arabinose (UDP-Ara4O) and the addition of a formyl group to UDP-4-amino-4-deoxy-L-arabinose (UDP-L-Ara4N) to form UDP-L-4-formamido-arabinose (UDP-L-Ara4FN). The modified arabinose is attached to lipid A and is required for resistance to polymyxin and cationic antimicrobial peptides.
  Evidence for the pathway: by sequence model
